Causal activity model. Organism: Homo sapiens.

1. histamine receptor activity, enabled by HRH2 [PMID 39462031]
   input: GNAS [PMID 38418462]
   occurs in: plasma membrane [PMID 1714721]
   part of: adenylate cyclase-activating G protein-coupled receptor signaling pathway [PMID 9725260]
   small-molecule activator (+): histaminium (located in extracellular region)
   directly positively regulates (+) step 2 (GNAS G protein activity) [PMID 39462031]
2. G protein activity, enabled by GNAS [PMID 10200251]
   occurs in: cytoplasmic side of plasma membrane [PMID 12135370]
   part of: adenylate cyclase-activating G protein-coupled receptor signaling pathway [PMID 10200251]
Other statements:
- extracellular region

Gene products: GNAS, HRH2

Model: Histamine/HRH2 ligand/receptor (Human)